Pathway figure: Diagram of genes in the PI3K/AKT signaling pathway
Paper: Expression quantitative trait loci for PI3K/AKT pathway. Dongchan Ryu, et al. Medicine (Baltimore). 2017 Jan;96(1):e5817. PMC5228698, F1
Possible Homo sapiens genes, matched automatically to the figure's text: TSC1, TSC2, EIF4E, MLST8, MTOR, RPTOR, RHEB, PRKAA2, PRKAA1, RPS6, RPS6KB1, STK11, PRKCA, PKN1, PKN2, PKN3, NOS3, GRB2, SOS2, SOS1, BRCA1, TLR2, TLR4, GYS1, GYS2, IRS1, RAC1, SYK, PCK2, PCK1, G6PC1, THEM4, GSK3B, IGH, MYC, PDPK1, CD19, PIK3AP1, CCND1, CDKN1A, CDKN1B, APIP, CDK2, CDK6, CDK4, RBL2, CDC37, PTEN, PTK2, CRTC2, FASLG, BCL2L11, PHLPP2, PHLPP1, BCL2L1, BCL2, BAD, CASP9, MCL1, RXRA, NR4A1, MYB, MDM2, FGF19, FGF23, FGF18, FGF8, FGF13, FGF22, FGF7, FGF6, FGF4, FGF10, FGF5, FGF11, FGF3, FGF21, FGF1, FGF2, FGF9, FGF20, FGF14, FGF12, NGF, FGF16, EGF, EFNA3, ANGPT2, CSF1, PDGFA, PDGFC, EFNA1, ANGPT4, ANGPT1, INS, PDGFD, HGF, EFNA2, IGF1, PDGFB, KITLG, EFNA4, IFNA6, IFNA2, CSH1, IFNA21, IFNA14, IL2, IFNA17, IFNA7, IFNA5, IFNA13, GH1, IL4, IFNA16, IFNA4, EPO, IFNA8, IL3, CSH2, IFNA10, IFNB1, GH2, CSF3, EFNA5, COL4A2, COL2A1, COL9A1, COL1A2, COL6A2, COL9A2, COL4A4, COL6A1, COL6A6, IL7, OSM, COL1A1, PRL, LAMA3, THBS2, LAMC3, LAMB3, LAMC2, THBS3, FN1, LAMA1, THBS1, LAMC1, RELN, LAMA5, LAMB2, LAMB4, CHAD, COMP, LAMB1, LAMA2, THBS4, FGFR1, FGFR2, EPHA2, IBSP, SPP1, VTN, INSR, TNN, NGFR, TNC, PDGFRA, KIT, VWF, FGFR4, KDR, FLT1, TNR, FLT4, FGFR3, TNXB, CSF1R, IL2RG, IL2RB, ITGA4, PRLR, ITGA2B, ITGA5, IL6R, IL4R, IFNAR2, IL2RA, IL3RA, ITGA3, IFNAR1, IL7R, GHR, PDGFRB, ITGA2, EPOR, ITGA1, TEK, OSMR, LPAR2, LPAR1, ITGA10, F2R, ITGA7, ITGA9, ITGA11, ITGAV, CHRM2, ITGA6, CHRM1, ITGA8, GNB2, GNG3, GNB5, LPAR5, GNG7, LPAR4, GNG12, GNG11, GNB1, GNB4, GNG10, GNG2, GNG4, GNG13, GNG8, GNB3, GNGT1, GNG5, LPAR6, GNGT2, PPP2CB, EIF4E1B, PPP2R5E, PPP2R3C, PPP2R5D, PPP2R1A, PPP2R3A, PPP2R2C, PPP2R5C, PPP2R1B, PPP2R2A, PPP2R5B, PPP2R2B, PPP2R2D, PPP2R3B, PPP2R5A, CCND2, CCNE2, YWHAE, YWHAZ, TCL1B, CCNE1, YWHAH, YWHAQ, HSP90AB1, CCND3, YWHAG, HSP90B1, ATF6B, ATF4

Caption: Diagram of genes in the PI3K/AKT signaling pathway. The genes were obtained from the KEGG pathway database and used in this study. KEGG = kyoto encyclopedia of genes and genomes, PI3K/AKT = phosphatidylinositol-3-kinase/v-akt murine thymoma viral oncogene homolog.
